Organism: Flavobacterium johnsoniae (strain ATCC 17061 / DSM 2064 / JCM 8514 / BCRC 14874 / CCUG 350202 / NBRC 14942 / NCIMB 11054 / UW101) (Cytophaga johnsonae)

Sub-pathway: deamido-NAD(+) from nicotinate D-ribonucleotide
Step 1 of 1: Probable nicotinate-nucleotide adenylyltransferase, gene nadD (Fjoh_0744), UniProt A5FLZ0, EC 2.7.7.18
  nicotinate beta-D-ribonucleotide + ATP + H(+) = deamido-NAD(+) + diphosphate [RHEA:22860]
  Function: Catalyzes the reversible adenylation of nicotinate mononucleotide (NaMN) to nicotinic acid adenine dinucleotide (NaAD).
  Evidence for the pathway: by sequence model

Sub-pathway: quinolinate from L-kynurenine
Step 1 of 3: Kynurenine 3-monooxygenase, gene kmo (Fjoh_0495), UniProt A5FMP6, EC 1.14.13.9
  L-kynurenine + NADPH + O2 + H(+) = 3-hydroxy-L-kynurenine + NADP(+) + H2O [RHEA:20545]
  Cofactors: FAD
  Evidence for the pathway: by sequence model
Step 2 of 3: Kynureninase, gene kynU (Fjoh_0506), UniProt A5FMM4, EC 3.7.1.3
  L-kynurenine + H2O = anthranilate + L-alanine + H(+) [RHEA:16813]
  3-hydroxy-L-kynurenine + H2O = 3-hydroxyanthranilate + L-alanine + H(+) [RHEA:25143]
  Cofactors: pyridoxal 5'-phosphate
  Evidence for the pathway: by sequence model

Pathway: NAD(+) biosynthesis (cofactor biosynthesis) in Flavobacterium johnsoniae (strain ATCC 17061 / DSM 2064 / JCM 8514 / BCRC 14874 / CCUG 350202 / NBRC 14942 / NCIMB 11054 / UW101) (Cytophaga johnsonae).
